SynGO synapse annotation of Rimbp2
GO-CAM causal activity model. Organism: Mus musculus.
Rationale: It is demonstrated that RIM-BP2 clusters calcium channels to the active zone. The authors use STED microscopy and an antibody against Cav2.1 to show that genetic deletion of RIM-BP2 increases the distance between active zone markers and calcium channels, and electrophysiology to show a modest reduction in release probability. This is in line with findings in the fly NMJ, where removal of RIM-BP leads to a reduction in calcium channel density at the active zone. 3/2/2017 Pim - effect on Ca2+ sensitivity of SV release in Fig.3 (no effect found on global Ca2+-concentration) - effect on VGCC localization shown in Fig.4 - effect on synaptic transmission (STP) shown in Fig.2 (and 3). Experimental description: KO Mouse Generation. RIM-BP2 and RIM-BP1 targeting vector construction and KO mouse generation by standard homologous recombination were performed by genOway.
Gene products: Rimbp2

Annotated activities:
1. structural constituent of presynaptic active zone, enabled by Rimbp2 [cell-based assay, genetically encoded fluorescent electrophysiology assay, immunodetection assay, knockout, super-resolution microscopy: PMID 27671655]
   occurs in: glutamatergic synapse (part of hippocampal formation) [PMID 27671655]